3beta-hydroxy-Delta(5)-steroid dehydrogenase
Rhea reaction RHEA:24076

Enzyme classification: EC 1.1.1.145, 3beta-hydroxy-Delta(5)-steroid dehydrogenase
Equation: a 3beta-hydroxy-Delta(5)-steroid + NAD(+) = a 3-oxo-Delta(5)-steroid + NADH + H(+)
Left side:
- a 3beta-hydroxy-Delta(5)-steroid [3β-hydroxy-Δ5-steroid]: CHEBI:1722; formula C19H29OR, charge 0; SMILES *C1CCC2C3CC=C4C[C@@H](O)CCC4(C)C3CCC12C
- NAD(+) [NAD(1−)]: CHEBI:57540; formula C21H26N7O14P2, charge -1; SMILES NC(=O)c1ccc[n+]([C@@H]2O[C@H](COP(=O)([O-])OP(=O)([O-])OC[C@H]3O[C@@H](n4cnc5c(N)ncnc54)[C@H](O)[C@@H]3O)[C@@H](O)[C@H]2O)c1
Right side:
- a 3-oxo-Delta(5)-steroid [3-oxo-Δ5-steroid]: CHEBI:47907; formula C19H27OR, charge 0; SMILES *C1CCC2C3CC=C4CC(=O)CCC4(C)C3CCC12C
- NADH [NADH(2−)]: CHEBI:57945; formula C21H27N7O14P2, charge -2; SMILES NC(=O)C1=CN([C@@H]2O[C@H](COP(=O)([O-])OP(=O)([O-])OC[C@H]3O[C@@H](n4cnc5c(N)ncnc54)[C@H](O)[C@@H]3O)[C@@H](O)[C@H]2O)C=CC1
- H(+) [hydron]: CHEBI:15378; formula H, charge 1; SMILES [H+]
Reaction SMILES (left to right): *C1CCC2C3CC=C4C[C@@H](O)CCC4(C)C3CCC12C.NC(=O)C1=CC=C[N+]([C@@H]2O[C@H](COP(=O)([O-])OP(=O)([O-])OC[C@H]3O[C@@H](N4C=NC5=C4N=CN=C5N)[C@H](O)[C@@H]3O)[C@@H](O)[C@H]2O)=C1>>*C1CCC2C3CC=C4CC(=O)CCC4(C)C3CCC12C.NC(=O)C1=CN([C@@H]2O[C@H](COP(=O)([O-])OP(=O)([O-])OC[C@H]3O[C@@H](N4C=NC5=C4N=CN=C5N)[C@H](O)[C@@H]3O)[C@@H](O)[C@H]2O)C=CC1.[H+]
Status: approved, chemically balanced.
Gene Ontology function: GO:0003854 3-beta-hydroxy-Delta5-steroid dehydrogenase (NAD+) activity
Cross-references: MetaCyc 1.1.1.145-RXN; KEGG R03176
Specific form of: a 3beta-hydroxysteroid + NAD(+) = a 3-oxosteroid + NADH + H(+) (RHEA:81603)
General form of 3 reaction(s):
- cholesterol + NAD(+) = cholest-5-en-3-one + NADH + H(+) (RHEA:35459)
- 3beta-hydroxyandrost-5-en-17-one + NAD(+) = androst-5-ene-3,17-dione + NADH + H(+) (RHEA:43932)
- androst-5-en-3beta,17beta-diol + NAD(+) = 17beta-hydroxy-androst-5-en-3-one + NADH + H(+) (RHEA:56932)

Enzymes curated in Swiss-Prot (25 proteins, 18 organisms):
- Homo sapiens (Human): HSD3B1, 3 beta-hydroxysteroid dehydrogenase/Delta 5-->4-isomerase type 1 (P14060; experimental; PMID:1401999); HSD3B2, 3 beta-hydroxysteroid dehydrogenase/Delta 5-->4-isomerase type 2 (P26439; curator inference; PMID:25322271)
- Mycobacterium tuberculosis (strain ATCC 25618 / H37Rv): Rv1106c, 3 beta-hydroxysteroid dehydrogenase/Delta 5-->4-isomerase (P9WQP7; experimental; PMID:17630785)
- Rattus norvegicus (Rat): Hsd3b1, 3 beta-hydroxysteroid dehydrogenase/Delta 5-->4-isomerase type 1 (P22071; experimental; PMID:1537836); Hsd3b, 3 beta-hydroxysteroid dehydrogenase/Delta 5-->4-isomerase type 2 (P22072); Hsd3b6, 3 beta-hydroxysteroid dehydrogenase/Delta 5-->4-isomerase type 4 (Q62878)
- Bos taurus (Bovine): HSD3B, 3 beta-hydroxysteroid dehydrogenase/Delta 5-->4-isomerase (P14893)
- Caenorhabditis elegans: hsd-1, 3beta-hydroxysteroid dehydrogenase/Delta(5)-Delta(4) isomerase 1 (Q9XWF0; physiological direction left-to-right; curator inference; PMID:18495818)
- Canis lupus familiaris (Dog) (Canis familiaris): HSD3B, 3 beta-hydroxysteroid dehydrogenase/Delta 5-->4-isomerase (Q5IFP1)
- Equus caballus (Horse): HSD3B, 3 beta-hydroxysteroid dehydrogenase/Delta 5-->4-isomerase (O46516)
- Fowlpox virus (strain NVSL) (FPV): FPV046, 3 beta-hydroxysteroid dehydrogenase/Delta 5-->4-isomerase (Q67477)
- Macaca mulatta (Rhesus macaque): HSD3B1, 3 beta-hydroxysteroid dehydrogenase/Delta 5-->4-isomerase type 1 (P27365; by similarity)
- Mesocricetus auratus (Golden hamster): HSD3B1, 3 beta-hydroxysteroid dehydrogenase/Delta 5-->4-isomerase type 1 (Q60555; by similarity); HSD3B2, 3 beta-hydroxysteroid dehydrogenase/Delta 5-->4-isomerase type 2 (Q64421; by similarity)
- Monkeypox virus (MPXV): OPG174, 3 beta-hydroxysteroid dehydrogenase/Delta 5-->4-isomerase (A0A7H0DNE2; by similarity)
- Mus musculus (Mouse): Hsd3b6, 3 beta-hydroxysteroid dehydrogenase/Delta 5-->4-isomerase type 6 (O35469); Hsd3b1, 3 beta-hydroxysteroid dehydrogenase/Delta 5-->4-isomerase type 1 (P24815; by similarity); Hsd3b2, 3 beta-hydroxysteroid dehydrogenase/Delta 5-->4-isomerase type 2 (P26149; by similarity); Hsd3b3, 3 beta-hydroxysteroid dehydrogenase/Delta 5-->4-isomerase type 3 (P26150)
- Mycobacterium tuberculosis (strain CDC 1551 / Oshkosh): MT1137, 3 beta-hydroxysteroid dehydrogenase/Delta 5-->4-isomerase (P9WQP6; by similarity)
- Sus scrofa (Pig): HSD3B, 3 beta-hydroxysteroid dehydrogenase/Delta 5-->4-isomerase (Q9N119)
- Vaccinia virus (strain Ankara) (VACV): OPG174, 3 beta-hydroxysteroid dehydrogenase/Delta 5-->4-isomerase (O57245; by similarity)
- Vaccinia virus (strain Copenhagen) (VACV): OPG174, 3 beta-hydroxysteroid dehydrogenase/Delta 5-->4-isomerase (P21097; by similarity)
- Vaccinia virus (strain Western Reserve) (VACV) (Vaccinia virus (strain WR)): OPG174, 3 beta-hydroxysteroid dehydrogenase/Delta 5-->4-isomerase (P26670)
- Variola virus (isolate Human/India/Ind3/1967) (VARV) (Smallpox virus): OPG174, 3 beta-hydroxysteroid dehydrogenase/Delta 5-->4-isomerase (Q89187; by similarity)

Literature: PMID:14220672, PMID:4226148, PMID:17630785
